This Subsystem is an attempt to discern two conserved sets of paralogous protein families based on distinct genome contexts of the corresponding genes. It has been started by MattC and extended by SvetaG.
Two closely related operons have been described in E. coli K12: yjf-sga and yia-sgb (Ibanez et al. 2000; Yew and Gerlt 2002). The yjf-sga operon consists of 6 genes: sgaT, sgaB, ptxA, sgaH, sgaU, and sgaE. The first three genes apparently encode components of a PTS sugar transporter, sgaH encodes 3-keto-L-gulonate 6-phosphate decarboxylase, sgaU - L-xylulose 5-phosphate 3-epimerase (EC 5.1.3.-), and sgaE encodes L-ribulose-5-phosphate 4-epimerase. The second operon (yia-sgb) contains close homologs of sgaH, sgaU, and sgaE with gene order preserved. However, PTS components are missing and a sigar kinase (lyxK) is present in the same cluster.

The yjf-sga operon has been implicated in L-ascorbate utilization in E. coli based on the fact that a knockout mutant missing this entire gene cluster failed to ferment L-ascorbate (Yew and Gerlt 2002). On the other hand, disruption of the yia-sgb operon did not affect fermentation of L-ascorbate (Yew and Gerlt 2002). Specific sugar substrate of the yia-sgb catabolic operon remains unknown.

Subsystem analysis allowed projection of the experimental data obtained in E.coli onto other microbial groups. It was indeed possible to accurately identify orthologs of each of the paralogs: sgaH and sgbH, sgaU and sgbU, sgaE and sgbE in many bacterial species based of their conserved clustering on the chromosome (in spite of a high degree of sequence similarity between them). It might also be possible to trace the evolution of these gene clusters as well (has not been attempted yet, but please note Vibrio sp. MED222 - the only genome where the 2 cliusters are next to each other forming inverted repeat! The origin of this chromosomal douplication??). It would be very interesting to test whether or not sugar substrate for each of the two orthologous operons has remained the same in all the species. For the time being - a few observations made during this SS encoding:

1. The yjf-sga operon has counterparts in a large number of diverse microbial species within the following genera: Gamma-proteobacteria (Enterobacteriales, Vibrionales, Pasteurellales) and Firmicutes

2. In addition to the 6 functionally characterized proteins (three PTS components and the SgaH, SgaU, and SgaE proteins) several uncharacterized ORFs often cluster with the yjf-sga operon: Putative transcriptional regulators and Metal-dependent hydrolase (eco:b4192 ortholog). The latter may be a suitable gene candidate for a “missing" role of a hydrolase required for the L-ascorbate ring opening. In Enterobacteriales a Putative DeoR-type transcriptional regulator is a part of the yjf-sga cluster, while Firmicutes contain a different putative regulator instead.

3. Gene clusters orthogous to the yia-sgb operon are present only in Enterobacteriales and Pasteurellales (in addition to yjf-sga), and might have resulted from a relatively recent duplication event(s).

4. Additionally, an interesting version of a yia-sgb-like gene cluster is present and Actinomycetales. In Tropheryma whipplei it contains 2-keto-3-deoxygluconate kinase (EC 2.7.1.45) in place of L-xylulose/3-keto-L-gulonate kinase – possibly indicating involvement of this operon in utilization of mucopolysaccharides, potentially an important source of carbon and energy for this obligate human pathogen.


Variant codes:

-1: no yjf-sga or yia-sgb related gene clusters are present (use "show -1 variants" checkbox to display these genomes)

The FIRST digit describes the presence or absence of the yjf-sga-like gene clusters:
[1_] - full cluster of 8 genes is present in an organism (as in E. coli)
[2_] - cluster is “incomplete”, missing one or more components
[4_] - cluster appears to have split in two sub-clusters. Several (if not all) of such variant are likely due to yet unassembled genome sequences.
[9_] - cluster is missing

The SECOND digit describes the presence or absence of the yia-sgb-like gene clusters:
[_1] - full cluster of 4 genes is present in an organism (as in E. coli)
[_2] - cluster is “incomplete”, missing one or more of these components
[_3] - a putative 2-keto-3-deoxygluconate kinase has replaced L-xylulose/3-keto-L-gulonate kinase (as in Actinomycetales)
[_4] - cluster appears to have split in two sub-clusters. Several (if not all) of such variant are likely due to yet unassembled genome sequences.
[_9] - cluster is missing

Notes:
1. Although it has been reported that E. coli proteins the SgaH and SgbH exhibit sequence similarity to the D-arabino-3-hexulose 6-phosphate formaldehyde lyase (HPS) of M. aminofaciens (Reizer et al. 1997), no HPS activity could be detected for either of the sgaH and sgbH gene products in direct enzymatic assay (Yasueda et al. 1999; Taylor et al. 2004). Furthermore, no HPS activity could be detected in extracts of E. coli cells cultured under several stresses, including formaldehyde exposure (Yasueda et al. 1999). See SS: Formaldehyde assimilation: Ribulose monophosphate pathway

2. The presence of L-ribulose-5-phosphate 4-epimerase (EC 5.1.3.4) in the absence of all other sga or sgb genes (Variant code -1) is due to involvement of this Role also in L-Arabinose utilization (see the corresponding SS). In such cases this epimerase is often clustered with Ribulokinase (EC 2.7.1.16). The latter Role has been included in this SS as AUX to point to the presence of L-Arabinose utilization pathway in an organism.

==========References:===================================

Campos E, de la Riva L, Garces F, Giménez R, Aguilar J, Baldoma L, Badia J. The yiaKLX1X2PQRS and ulaABCDEFG gene systems are required for the aerobic utilization of L-ascorbate in Klebsiella pneumoniae strain 13882 with L-ascorbate-6-phosphate as the inducer. J Bacteriol. 2008 Oct;190(20):6615-24. Epub 2008 Aug 15.PMID: 18708499

Campos E, Montella C, Garces F, Baldoma L, Aguilar J, Badia J. Aerobic L-ascorbate metabolism and associated oxidative stress in Escherichia coli. Microbiology. 2007 Oct;153(Pt 10):3399-408.PMID: 17906139

Yew WS, Gerlt JA. Utilization of L-ascorbate by Escherichia coli K-12: assignments of functions to products of the yjf-sga and yia-sgb operons. J Bacteriol. 2002 Jan;184(1):302-6.PMID: 11741871

Ibanez, E., R. Gimenez, et al. (2000). "Role of the yiaR and yiaS genes of Escherichia coli in metabolism of endogenously formed L-xylulose." J Bacteriol 182(16): 4625-7.

Reizer, J., A. Reizer, et al. (1997). "Is the ribulose monophosphate pathway widely distributed in bacteria?" Microbiology 143 (Pt 8): 2519-20.

Taylor, E. J., N. L. Smith, et al. (2004). "The gene encoding the ribulose monophosphate pathway enzyme, 3-hexulose-6-phosphate synthase, from Aminomonas aminovorus C2A1 is adjacent to coding sequences that exhibit similarity to histidine biosynthesis enzymes." Antonie Van Leeuwenhoek 86(2): 167-72.

Yasueda, H., Y. Kawahara, et al. (1999). "Bacillus subtilis yckG and yckF encode two key enzymes of the ribulose monophosphate pathway used by methylotrophs, and yckH is required for their expression." J Bacteriol 181(23): 7154-60.

Literature:
Utilization of L-ascorbate by Escherichia coli K-12: assignments of functions to products of the yjf-sga and yia-sgb operons. Yew WS Journal of bacteriology 2002 Jan, PMID 11741871
Aerobic L-ascorbate metabolism and associated oxidative stress in Escherichia coli. Campos E Microbiology (Reading, England) 2007 Oct, PMID 17906139
The yiaKLX1X2PQRS and ulaABCDEFG gene systems are required for the aerobic utilization of L-ascorbate in Klebsiella pneumoniae strain 13882 with L-ascorbate-6-phosphate as the inducer. Campos E Journal of bacteriology 2008 Oct, PMID 18708499

These are the curators' notes on the SEED subsystem L-ascorbate utilization (and related gene clusters).